# hsa-miR-142-3p

Organism: Homo sapiens
Source: DIANA-TarBase

Experimentally supported targets (305):
NUP210, ZNF281, NHLRC2, AFF1, ZFP91, ZNF43, NUP58, ARMCX2, PRC1, PEA15, HNRNPA2B1, IPO7, MAML2, SETX, TMED7, USF3, EVI5, KLF4, SACK1D, FNIP2, MELK, C6orf47, BCL10, PSMB5, DYRK1A,
HIPK1, PRKCD, CSE1L, OSBP, VKORC1, TNRC6B, FIGNL1, SF3B1, KIAA1191, IPO11, CHGB, XIAP, CFLAR, PATZ1, NRROS, CCDC6, NINJ2, AP4B1, BMPR2, TMEM259, PIK3CD, RPS11, TPP2, KIAA0319L, ZFP36L2,
AFF4, AMMECR1, DCAF16, CASK, USP6NL, PRRC2C, LXN, CERS6, NIN, PHLDB2, ANKRD40, FOXK2, PDZD11, MRFAP1, RARG, MALT1, STRN3, NOP10, NOL4L, RBM47, ZBTB3, RINT1, PTAR1, KIF1C, FKBP11,
FAM177A1, FAM222B, GPAT4, TMEM181, TNRC6A, NPLOC4, KHSRP, SAMD12, VPS37C, ZNF675, RPS29, GUCY1B1, ACBD5, SEMA7A, VAV2, ZC3H12C, TMPO, LYST, GSK3A, ADAM22, TWF1, CEP97, MANBAL, THOC5, ITGB8,
FYRD1, PAFAH1B2, RAB12, SLC7A11, CILK1, PRPF8, QSER1, FRMD4A, BIRC6, SLC35F5, PRKDC, CNOT4, TFG, PLXNB2, RABGAP1L, CTNND1, TMEM170B, GNPNAT1, OSBPL8, ARPC1B, BAZ2A, CIITA, NF1, KDM5C, ASH1L,
SCAMP1, DIS3, USP48, ZBTB14, FLVCR1, ASCC3, ENTPD1, TIRAP, TMEM179B, SYNCRIP, CELF2, VPS13B, OGFOD1, KDELR2, CHST1, GMPPA, CRK, TAB2, ENPP4, ATXN1L, PPFIA1, ZC3H7A, TMTC3, HNRNPC, IPMK,
RHOBTB3, SLC38A1, LRRC47, TSC1, MFHAS1, AP3B1, SEC16A, USP54, CTNNB1, DGKH, GLCCI1, PIK3R5, NLN, MIER1, LMAN1, HUWE1, BACH1, ZFP36L1, LCORL, GID4, H2BC21, HECTD1, EEF1A1, ATG3, GNAS,
ECHDC1, MOB4, FOCAD, ATP2A2, CLCN5, PSMB8, SMAD7, STS, SPPL2A, RBM8A, KIF5B, TNKS, ALAS1, MEDAG, COG3, TASOR2, ZNF420, MEPCE, PRDM2, KMT2D, GFPT1, ZYG11B, PPP3R1, ZNF107, HELLS,
MAPK8IP3, LRP8, MAPK6, ME1, USP33, RAC1, OAS3, EIF3L, TSPYL1, CCDC28B, ANKFY1, IDI1, PTGS2, ZEB1, AEBP2, LAMP2, ENTR1, TXLNA, RIC1, MMD, SNX16, CD47, CAAP1, CLDN12, NR2C2,
VPS54, PHACTR1, RNF126, TIPARP, SIK2, LMBRD2, WASL, SCNN1A, CLTA, TRIM14, SNRNP200, POGZ, VCPIP1, ZNF609, RICTOR, FAM218A, FAM114A1, LYN, CHERP, SKP2, DMTF1, POU2F2, ZKSCAN1, TMEM59, TMEM167A,
PARP1, CCNJ, MEF2A, FBXO28, UTRN, NSD2, NR1D2, BTNL9, GRK4, PCSK1, BOD1, ARRDC3, MTREX, HS2ST1, GOLGA1, ZNF714, AKT1S1, NSDHL, ASB7, TSC22D3, EPM2AIP1, TCEANC, RBM26, ARK2N, SLC6A4,
PIK3R6, ZNF267, TRIM24, ATG7, ZNF253, ZNF24, ZNF518B, CAST, PHAF1, DDHD1, VKORC1L1, ZBTB20, SLIRP, ZNF438, YES1, DUSP7, HNRNPD, ANKRD44, STAM2, ZNF451, CCR6, PITPNB, CLIC2, CTTN, ZBTB41,
RBSN, TMEM39B, CLIC4, STAU1, ZNF233
